PLAA (phospholipase A2-activating protein)
Signalling relations curated in SPIKE. Organism: Homo sapiens.

- Interacts with: RBM10 (IP) [PMID 16713569]; HDAC6 (IP) [PMID 16189514]; PLA2G1B (IP) [PMID 16189514]; STAM2 (IP) [PMID 16713569]